21 reactions in ModelSEED biochemistry, ordered through shared intermediates.

1. NAD + (+)-trans-Carveol <=> NADH + H+ + Carvol
  (+)-trans-carveol: NAD+ oxidoreductase, rxn04134; EC 1.1.1.275; dG'0 2.2 +/- 0.4 kcal/mol (eQuilibrator)
2. (1R,2R,4S)-Iso-dihydrocarveol => 2 H+ + (1R,4S)-Iso-dihydrocarvone
  menth-8-en-2-ol:NAD+ oxidoreductase, rxn04243; EC 1.1.1.296; dG'0 -11.3 +/- 0.6 kcal/mol (eQuilibrator)
3. (1R,4S)-Iso-dihydrocarvone <=> (1S,4S)-Dihydrocarvone
  R06381, rxn04247; dG'0 0.0 +/- 0.0 kcal/mol (eQuilibrator)
4. (1S,4S)-Dihydrocarvone => (3S,6S)-6-Isopropenyl-3-methyl-2-oxo-oxepanone
  NADPH:oxygen oxidoreductase, rxn04255; EC 1.14.13.105
5. H2O + (3S,6S)-6-Isopropenyl-3-methyl-2-oxo-oxepanone => H+ + CPD-10072
  RXN-9432.c, rxn25564; EC 3.1.1.83
6. (1R,2S,4S)- Neoiso-dihydrocarveol => 2 H+ + (1R,4S)-Iso-dihydrocarvone
  menth-8-en-2-ol:NAD+ oxidoreductase, rxn04245; EC 1.1.1.296; dG'0 -11.3 +/- 0.6 kcal/mol (eQuilibrator)
7. (1R,4S)-Iso-dihydrocarvone => (4S,7R)-4-Isopropenyl-7-methyl-2-oxo-oxepanone
  NADPH:oxygen oxidoreductase, rxn04253; EC 1.14.13.105
8. H2O + (4S,7R)-4-Isopropenyl-7-methyl-2-oxo-oxepanone => H+ + (3S,6R)-6-hydroxy-3-isopropenyl-heptanoate
  RXN-9421.c, rxn25540; EC 3.1.1.83
9. NAD + (3S,6R)-6-hydroxy-3-isopropenyl-heptanoate <=> NADH + H+ + (3S)-3-Isopropenyl-6-oxoheptanoate
  RXN-9422.c, rxn25561; dG'0 6.4 +/- 0.3 kcal/mol (eQuilibrator)
10. ATP + CoA + (3S)-3-Isopropenyl-6-oxoheptanoate <=> ADP + Phosphate + (3S)-3-Isopropenyl-6-oxoheptanoyl-CoA
  RXN-9423.c, rxn25562; dG'0 0.7 +/- 0.4 kcal/mol (eQuilibrator)
11. (1S,2S,4S)-Dihydrocarveol => 2 H+ + (1S,4S)-Dihydrocarvone
  menth-8-en-2-ol:NAD+ oxidoreductase, rxn04249; EC 1.1.1.296; dG'0 -11.3 +/- 0.6 kcal/mol (eQuilibrator)
12. NADPH + O2 + H+ + (1S,4S)-Dihydrocarvone => H2O + NADP + (3S,6S)-6-Isopropenyl-3-methyl-2-oxo-oxepanone
  NADPH:oxygen oxidoreductase, rxn39705
13. (1S,2R,4S)-Neo-dihydrocarveol => 2 H+ + (1S,4S)-Dihydrocarvone
  menth-8-en-2-ol:NAD+ oxidoreductase, rxn04251; EC 1.1.1.296; dG'0 -11.3 +/- 0.6 kcal/mol (eQuilibrator)
14. NAD + (1S,2S,4S)-Dihydrocarveol <=> NADH + H+ + (1S,4S)-Dihydrocarvone
  menth-8-en-2-ol:NAD+ oxidoreductase, rxn39699; dG'0 2.2 +/- 0.4 kcal/mol (eQuilibrator)
15. NAD + (1S,2R,4S)-Neo-dihydrocarveol <=> NADH + H+ + (1S,4S)-Dihydrocarvone
  menth-8-en-2-ol:NAD+ oxidoreductase, rxn39701; dG'0 2.2 +/- 0.4 kcal/mol (eQuilibrator)
16. 2,6-dichloroindophenol + (4S,6S)-cis-Carveol => Reduced 2,6-Dichlorophenolindophenol + (+)-(S)-Carvone
  (4S,6S)-cis-carveol dehydrogenase, rxn25544
17. NAD + (+)-trans-Carveol <=> NADH + H+ + (+)-(S)-Carvone
  (+)-trans-carveol: NAD+ oxidoreductase, rxn39608; EC 1.1.1.275; dG'0 2.2 +/- 0.4 kcal/mol (eQuilibrator)
18. NAD + (1R,2R,4S)-Iso-dihydrocarveol <=> NADH + H+ + (1R,4S)-Iso-dihydrocarvone
  menth-8-en-2-ol:NAD+ oxidoreductase, rxn39695; dG'0 2.2 +/- 0.4 kcal/mol (eQuilibrator)
19. (1R,4S)-Iso-dihydrocarvone + Acceptor <=> (+)-(S)-Carvone + Donor-H2
  (+)-dihydrocarvone:acceptor 1,6-oxidoreductase, rxn25559; EC 1.3.99.25
20. NAD + (1R,2S,4S)- Neoiso-dihydrocarveol <=> NADH + H+ + (1R,4S)-Iso-dihydrocarvone
  menth-8-en-2-ol:NAD+ oxidoreductase, rxn39697; dG'0 2.2 +/- 0.4 kcal/mol (eQuilibrator)
21. NADPH + O2 + H+ + (1R,4S)-Iso-dihydrocarvone => H2O + NADP + (4S,7R)-4-Isopropenyl-7-methyl-2-oxo-oxepanone
  NADPH:oxygen oxidoreductase, rxn39703

The MetaCyc pathway above is (4S)-carveol and (4S)-dihydrocarveol degradation.
Classes: Carveol Degradation; Terpenoid Degradation; Secondary Metabolite Degradation; Degradation/Utilization/Assimilation